Reaction: Malonyl-CoA + Lauroyl-CoA <-> Coenzyme A + CO2 + 3-Oxotetradecanoyl-CoA (SABIO-RK)

Saccharomyces cerevisiae: very-long-chain 3-oxoacyl-CoA synthase (EC 2.3.1.199), ELO1 (P39540). Source: Fatty acid elongation in yeast--biochemical characteristics of the enzyme system and isolation of elongation-defective mutants (PMID 9546663).
  - Malonyl-CoA + Lauroyl-CoA => 3-Oxotetradecanoyl-CoA + Coenzyme A + CO2; recombinant; pH 6.7, 30 °C; concentration(unknown compound) 1.53 mg/ml, concentration(Malonyl-CoA) 0.00025 M, concentration(Lauroyl-CoA) 0 to 0.00011 M, Km(Lauroyl-CoA) 5e-05 M